Hsbp1 (MGI:MGI:1915446)
Organism: Mus musculus
Type: Gene Ontology causal activity model

Annotated activities:
- Hsbp1 acts causally upstream of or within endodermal cell differentiation [mutant phenotype: PMID 24380799]